Ligand: corubrutinib
Type: synthetic organic

Targets:
1. BMX non-receptor tyrosine kinase [BMX] (inhibitor, inhibition; pKd 7.1; human; PMID 34734694)
2. Bruton tyrosine kinase [BTK] (inhibitor, inhibition; pIC50 9.3; human; PMID 34734694)
3. Bruton tyrosine kinase [BTK] (inhibitor, inhibition; pKd 10.1; human; PMID 34734694)
4. tyrosine kinase with immunoglobulin like and EGF like domains 1 [TIE1] (inhibitor, inhibition; pKd 7.4; human; PMID 34734694)